Dolk, dolichol kinase (Rattus norvegicus)
=========================================

Lipid-related gene in the LIPID MAPS Proteome Database (LMP013342). Gene ID 311847. UniProt D3ZLM6.

Synonyms: Tmem15;
Alternate names: dolichol kinase; transmembrane protein 15;
Map Location: 3p12
KEGG pathways: Metabolic pathways; N-Glycan biosynthesis
Reactome pathways: Asparagine N-linked glycosylation; Biosynthesis of the N-glycan precursor (dolichol lipid-linked oligosaccharide, LLO) and transfer to a nascent protein; Metabolism of proteins; Post-translational protein modification; Synthesis of Dolichyl-phosphate; Synthesis of substrates in N-glycan biosythesis
GO function: dolichol kinase activity (IEA)
GO process: dolichyl monophosphate biosynthetic process (IEA)
GO component: integral component of endoplasmic reticulum membrane (IEA)
Domains: Dolichol kinase